Automatic matches of the figure's words to Homo sapiens gene names (unchecked): IL10, GLI1, SHH, COX5A, ACSS2

Caption: Schematic illustration of IL10_ApoEV‐mediated promotion of scarless healing in skin wounds. IL10_ApoEVs are generated during IL‐10‐induced fibroblast apoptosis. Upon topical application to skin wounds, IL10_ApoEVs are internalized by local fibroblasts through endocytic pathways facilitated by the membrane protein Sh3gl2. Once internalized, these vesicles exert multiple regulatory effects: (I) Cytoskeletal remodelling: IL10_ApoEVs promote reorganization of the Actin cytoskeleton, enhancing fibroblast migration and tissue integration. (ii) Metabolic reprogramming: They suppress glycolysis while promoting mitochondrial OXPHOS, improving energy efficiency for wound repair. (iii) Fibrosis inhibition: IL10_ApoEVs downregulate Hedgehog pathway components (Shh, Gli1), leading to decreased expression of profibrotic markers such as TGF‐β and type I collagen (Col1), while upregulating type III collagen (Col3), a key component in regenerative, scarless tissue architecture. Collectively, these actions reprogram fibroblast function toward regenerative phenotypes and reduce fibrotic scarring, thereby enhancing functional skin regeneration
Paper: Interleukin‐10 Derived Apoptotic Vesicles Enhance Scarless Skin Healing by Modulating Fibroblast Metabolism and Fibrosis Pathways. Yang Zou, et al. Cell Prolif. 2026 May;59(5). PMC13114772, F1
Pathway figure: IL10_ApoEV‐mediated promotion of scarless healing in skin wounds
